A pathway in Homo sapiens.

Steps of the pathway:
- (Factor XII (F12), KLKB1, Zinc, KLK1) leads to Factor XIIa (F12)
- VWF leads to (Factor VIII A1 (F8A1), Factor VIII (F8))
- (Factor VIII A1 (F8A1), Factor VIII (F8)) leads to Factor VIIIa (F8)
- Factor XI (F11) leads to Factor XIa (F11) (catalysed by Factor XIIa (F12))
- Factor IX (F9) leads to Factor IXa (F9) (catalysed by Factor XIa (F11))
- Factor VII (F7) leads to Factor VIIa (F7) (promoted by Tissue Factor (F3))
- Factor X (F10) leads to Factor Xa (F10) (catalysed by Factor VIIa (F7), Factor VIIIa (F8), Factor IXa (F9))
- Factor Xa (F10) leads to Prothrombinase complex (Factor Va (F5):Factor Xa (F10) complex)
- Factor V (F5) leads to Factor Va (F5)
- Factor Va (F5) leads to Prothrombinase complex (Factor Va (F5):Factor Xa (F10) complex)
- Tissue Injury leads to Tissue Factor (F3)
- Factor XIIIb (F13B) leads to Factor XIIIa (F13B)
- Factor XIIIa (F13B) leads to Fibrin polymer
- Fibrin polymer leads to Fibrin
- Fibrin leads to Fibrin degradation products (catalysed by Plasmin (PLG))
- Fibrin leads to [Fibrin complement receptor 3 signaling]
- Factor II (F2) leads to Thrombin (II) (F2) (catalysed by Prothrombinase complex (Factor Va (F5):Factor Xa (F10) complex))
- (FGG, FGB, FGA) leads to Fibrin monomer (catalysed by Thrombin (II) (F2))
- Fibrin monomer leads to Fibrin polymer
- Plasminogen (PLG) leads to Plasmin (PLG) (catalysed by tPA (PLAT), PLAU)
- SERPINF2 inhibits Plasmin (PLG)
- (SERPINB2, SERPINE1) inhibits tPA (PLAT)
- (SERPINB2, SERPINE1) inhibits PLAU

Gene products (23): F12, F13B, F9, F8, F11, F7, F10, F2, KLKB1, FGG, PLG, F3, F5, F8A1, PLAU, FGB, KLK1, VWF, SERPINF2, PLAT, SERPINB2, SERPINE1, FGA

Small molecules: Fibrin (CHEBI:5054), Zinc (HMDB0015532)

Pathway name: Blood clotting cascade
Homo sapiens pathway, WikiPathways WP272
Classified as: coagulation cascade pathway

Coagulation is a complex process by which blood forms clots. It is an important part of hemostasis (the cessation of blood loss from a damaged vessel), wherein a damaged blood vessel wall is covered by a platelet and fibrin-containing clot to stop bleeding and begin repair of the damaged vessel. Disorders of coagulation can lead to an increased risk of bleeding (hemorrhage) or clotting (thrombosis).

Source: Wikipedia

Proteins on this pathway have targeted assays available via the CPTAC Assay Portal

Linked pathways: Fibrin complement receptor 3 signaling
Diagram labels: Intrinsic pathway; Extrinsic pathway; Thrombolysis
References:
- Luchtman-Jones L et al. (1995) The current status of coagulation. Ann Med. PMID 7741998